Caption: Contribution of nitro-oxidative stress to mitochondrial dysfunction. During mitochondrial respiration, the oxidative phosphorylation pathway produces the proton gradient required for ATP production. Electrons leaking from the electron transport chain react with molecular oxygen to produce potentially damaging O2−, which has the potential to generate other reactive oxygen species and—via interaction with NO—peroxynitrite. Under normal conditions, the antioxidant defence system (including MnSOD, catalase, glutathione and glutathione peroxidase) adequately reduces superoxide to water and molecular oxygen; however, if these mechanisms are overwhelmed, formation of peroxynitrite increases. In turn, peroxynitrite induces a bioenergetic deficit by disrupting the activities of metabolic enzymes, mitochondrial electron transport chain proteins, ATP synthase, and membrane transport proteins., Notably peroxynitrite-induced damage to MnSOD creates a feed-forward mechanism for enhancing its own production, thus facilitating the hazardous accumulation of superoxide., Blue lines indicate pathways for the formation of reactive oxygen and reactive nitrogen species, red lines indicate potential targets of peroxynitrite-induced mitochondrial dysfunction. Abbreviations: C, complex; MnSOD, manganese superoxide dismutase; NO, nitric oxide; O2−, superoxide ion.
Paper: Mitotoxicity in distal symmetrical sensory peripheral neuropathies. Gary J. Bennett, et al. Nat Rev Neurol. ;10(6):326-336. PMC4870000, F3
Pathway figure: Contribution of nitro-oxidative stress to mitochondrial dysfunction
